MNXR194197: reaction in the MetaNetX namespace

Reaction: holo-[ACP] + acetyl-CoA + 9 malonyl-CoA = 3-(2,4-dioxopentyl)-3,6,8,9-tetrahydroxy-1-oxo-1,2,3,4-tetrahydroanthracene-2-carboxyl-[ACP] + 9 CO2 + 10 CoA + 2 H2O
Not balanced or not checked.
Compounds:
- holo-[ACP] (MNXM1091285; rheaG:9685)
- acetyl-CoA (MNXM1104266; chebi:57288), C23H34N7O17P3S, charge -4, SMILES CC(=O)SCCNC(=O)CCNC(=O)[C@H](O)C(C)(C)COP(=O)([O-])OP(=O)([O-])OC[C@H]1O[C@@H](N2C=NC3=C2N=CN=C3N)[C@H](O)[C@@H]1OP(=O)([O-])[O-]
- malonyl-CoA (MNXM1106093; chebi:57384), C24H33N7O19P3S, charge -5, SMILES CC(C)(COP(=O)([O-])OP(=O)([O-])OC[C@H]1O[C@@H](N2C=NC3=C2N=CN=C3N)[C@H](O)[C@@H]1OP(=O)([O-])[O-])[C@@H](O)C(=O)NCCC(=O)NCCSC(=O)CC(=O)[O-]
- 3-(2,4-dioxopentyl)-3,6,8,9-tetrahydroxy-1-oxo-1,2,3,4-tetrahydroanthracene-2-carboxyl-[ACP] (MNXM1134998; rheaG:16518)
- CO2 (MNXM13; chebi:16526), CO2, charge 0, SMILES O=C=O
- CoA (MNXM727276; chebi:57287), C21H32N7O16P3S, charge -4, SMILES CC(C)(COP(=O)([O-])OP(=O)([O-])OC[C@H]1O[C@@H](N2C=NC3=C2N=CN=C3N)[C@H](O)[C@@H]1OP(=O)([O-])[O-])[C@@H](O)C(=O)NCCC(=O)NCCS
- H2O (WATER; mnx:WATER), H2O, charge 0, SMILES [H]O[H]

The same reaction in each source database:
- Rhea 64088: holo-[ACP] + 9 malonyl-CoA + acetyl-CoA + 9 H(+) = 3-(2,4-dioxopentyl)-3,6,8,9-tetrahydroxy-1-oxo-1,2,3,4-tetrahydroanthracene-2-carboxyl-[ACP] + 9 CO2 + 10 CoA + 2 H2O
